Organism: Homo sapiens

Complexes listed under this subunit:
IL20_receptor_Type_I: [this subunit], IL20RA [CellChatDB, CellPhoneDB, Cellinker, Guide2Pharma, ICELLNET; PMID 15032600]
IL20_receptor_Type_II: [this subunit], IL22RA1 [CellChatDB, CellPhoneDB, Cellinker, Guide2Pharma, ICELLNET; PMID 15032600]
Interleukin-24 receptor-ligand complex, type 1: IL24, [this subunit], IL20RA [ComplexPortal; PMID 14755292, 27271601, 35054813]
Interleukin-20 receptor-ligand type 2 complex: [this subunit], IL22RA1, IL20 [ComplexPortal; PMID 20864382, 14755292, 30260500, 22802649]
Interleukin-24 receptor-ligand complex, type 2: IL24, [this subunit], IL22RA1 [ComplexPortal, PDB; PMID 30111632, 14755292, 35054813; PDB:6df3, PDB:6DF3]
Interleukin-19 receptor-ligand complex: [this subunit], IL19, IL20RA [ComplexPortal; PMID 12351624, 33776998, 16365913, 14755292, 29681905, 34932373, 14580208]
Interleukin-20 receptor-ligand Type 1 complex: [this subunit] x2, IL20 x2, IL20RA x2 [ComplexPortal, PDB; PMID 30319661, 30260500, 22802649, 25421700, 14755292, 20864382; PDB:4DOH, PDB:4doh]

Subunit: IL20RB